BAG3: pathway-derived functional interactions
Reactome functional interaction network. Organism: Homo sapiens.

- BAG3 acts on [catalysis] HSPA1B.
- BAG3 is inhibited by (-) [inhibition] ST13.